Oxybuprocaine Action Pathway (SMP0000400, PW000406)

Organism: Homo sapiens
Category: Metabolite Pathway / Drug Action

Summary:
Oxybuprocaine exerts its local anaesthetic effect by blocking voltage-gated sodium channels in peripheral neurons. Oxybuprocaine diffuses across the neuronal plasma membrane in its uncharged base form. Once inside the cytoplasm, it is protonated and this protonated form enters and blocks the pore of the voltage-gated sodium channel from the cytoplasmic side. For this to happen, the sodium channel must first become active so that so that gating mechanism is in the open state. Therefore oxybuprocaine preferentially inhibits neurons that are actively firing.

Steps:
1. Transport: Potassium [Cytoplasm] => Potassium [Extracellular Space]; transporter: Nicotinic Acetylcholine Receptor (CHRNB2, CHRNA4), Voltage Gated Potassium Channel (KCND2, KCNIP2)
2. Transport: Sodium [Extracellular Space] => Sodium [Cytoplasm]; transporter: Sodium channel (SCN10A, SCN1B), Nicotinic Acetylcholine Receptor (CHRNB2, CHRNA4)
3. Transport: Calcium [Extracellular Space] => Calcium [Cytoplasm]; transporter: L type Calcium channel (CACNA2D2, CACNB1, CACNA1A), Nicotinic Acetylcholine Receptor (CHRNB2, CHRNA4), Glutamate receptor ionotropic (GRIN3A, GRIN2A, GRIN1)
4. Transport: Norepinephrine => Norepinephrine [Extracellular Space]
5. Transport: Sodium [Extracellular Space] + Norepinephrine [Extracellular Space] => Norepinephrine + Sodium; transporter: Sodium-dependent noradrenaline transporter (SLC6A2)
6. Transport: Serotonin => Serotonin [Extracellular Space]
7. Transport: Sodium [Extracellular Space] + Serotonin [Extracellular Space] => Serotonin + Sodium; transporter: Sodium-dependent serotonin transporter (SLC6A4)
8. Transport: Sodium [Extracellular Space] + Dopamine [Extracellular Space] => Dopamine + Sodium; transporter: Sodium-dependent dopamine transporter (SLC6A3)
9. Transport: Dopamine => Dopamine [Extracellular Space]
10. Adenosine triphosphate [Neuron, Cytoplasm] + Water [Neuron, Cytoplasm] + 3 Sodium [Neuron, Cytoplasm] + 2 Potassium [Neuron, Extracellular Space] => Adenosine diphosphate [Neuron, Cytoplasm] + Phosphate [Neuron, Cytoplasm] + 3 Sodium [Neuron, Extracellular Space] + 2 Potassium [Neuron, Cytoplasm]; catalysed by Sodium/potassium ATPase (ATP1A3, ATP1A2, FXYD2, ATP1B3, ATP1A4, ATP1B2, ATP1B1, ATP1A1) in Cell Membrane; EC 3.6.3.9
11. Pro-opiomelanocortin (POMC) => Beta-endorphin (POMC); catalysed by Neuroendocrine convertase 2 (PCSK2); EC 3.4.21.94
12. Transport: Beta-endorphin (POMC) => Beta-endorphin (POMC) [Extracellular Space]

Regulation:
Activation (+): Norepinephrine activation of Alpha-1A adrenergic receptor; Alpha-1A adrenergic receptor (ADRA1A) [Cell Membrane]; Norepinephrine [Extracellular Space]
Activation (+): Dopamine activation of dopamine receptor; Dopamine [Extracellular Space]; D(1A) dopamine receptor (DRD1) [Cell Membrane]
Inhibition (-): Oxybuprocaine inhibition of Sodium Channel; Sodium channel (SCN1B, SCN10A) [Cell Membrane]; Oxybuprocaine
Activation (+): Beta-Endorphin activation of Mu-Type Receptor; Beta-endorphin (POMC) [Extracellular Space]; Mu-type opioid receptor (OPRM1) [Cell Membrane]
Activation (+): Serotonin activate of 5-hydroxytryptamine receptor 1A; 5-hydroxytryptamine receptor 1A (HTR1A) [Cell Membrane]; Serotonin [Extracellular Space]

Linked pathways:
Oxybuprocaine inhibition of Sodium Channel; Beta-Endorphin activation of Mu-Type Receptor; Serotonin activate of 5-hydroxytryptamine receptor 1A; Norepinephrine activation of Alpha-1A adrenergic receptor; Dopamine activation of dopamine receptor

Proteins:
Sodium/potassium-transporting ATPase subunit alpha-3 (ATP1A3, P13637); Alpha-1A adrenergic receptor (ADRA1A, P35348); Glutamate [NMDA] receptor subunit 3A (GRIN3A, Q8TCU5); Sodium channel subunit beta-1 (SCN1B, Q07699); ATPase, (Na+)/K+ transporting, beta 4 polypeptide (B7ZKV8); Beta-endorphin (POMC, P01203); Sodium channel protein type 10 subunit alpha (SCN10A, Q9Y5Y9); Sodium/potassium-transporting ATPase subunit gamma (FXYD2, P54710); Sodium/potassium-transporting ATPase subunit beta-3 (ATP1B3, P54709); Sodium-dependent noradrenaline transporter (SLC6A2, P23975); Neuroendocrine convertase 2 (PCSK2, P16519); Neuronal acetylcholine receptor subunit alpha-4 (CHRNA4, P43681); Pro-opiomelanocortin (POMC, P01189); D(1A) dopamine receptor (DRD1, P21728); Neuronal acetylcholine receptor subunit beta-2 (CHRNB2, P17787); Sodium-dependent serotonin transporter (SLC6A4, P31645); Sodium/potassium-transporting ATPase subunit beta-1 (ATP1B1, P05026); Sodium/potassium-transporting ATPase subunit beta-2 (ATP1B2, P14415); Sodium/potassium-transporting ATPase subunit alpha-4 (ATP1A4, Q13733); Sodium/potassium-transporting ATPase subunit alpha-1 (ATP1A1, P05023); Voltage-dependent calcium channel subunit alpha-2/delta-2 (CACNA2D2, Q9NY47); Sodium-dependent dopamine transporter (SLC6A3, Q01959); Voltage-dependent P/Q-type calcium channel subunit alpha-1A (CACNA1A, O00555); Mu-type opioid receptor (OPRM1, P35372); Glutamate [NMDA] receptor subunit zeta-1 (GRIN1, Q05586); 5-hydroxytryptamine receptor 1A (HTR1A, P08908); Voltage-dependent L-type calcium channel subunit beta-1 (CACNB1, Q02641); Kv channel-interacting protein 2 (KCNIP2, Q9NS61); Glutamate [NMDA] receptor subunit epsilon-1 (GRIN2A, Q12879); Potassium voltage-gated channel subfamily D member 2 (KCND2, Q9NZV8); Sodium/potassium-transporting ATPase subunit alpha-2 (ATP1A2, P50993)

Metabolites:
Adenosine diphosphate; Adenosine triphosphate; Calcium; Dopamine; Norepinephrine; Oxybuprocaine; Phosphate; Potassium; Serotonin; Sodium; Water

References:
PMID 19465198, PMID 8646465, PMID 9839820, PMID 16641997, PMID 21248752, PMID 7851891, PMID 19710327, PMID 29992740, PMID 11176968, PMID 10049321, PMID 8898206, PMID 1385409, PMID 1309651, PMID 7916667, PMID 9880589, PMID 10766861, PMID 10762351, PMID 9843794